A KEGG ortholog group

[Functional classification]
KEGG Orthology (KO) > Brite Hierarchies > Protein families: signaling and cellular processes > Secretion system
Secretion system > Type IV secretion system > DNA uptake competence system protein

Name of this ortholog: ComB9 competence protein
KEGG ortholog K12049
Symbol: comB9

[Cross-references]
COG: COG3504
TC: 3.A.7.8.1

[References]
Hofreuter D et al. Topology and membrane interaction of Helicobacter pylori ComB proteins involved in natural transformation competence. Int J Med Microbiol 293:153-65 (2003) doi:10.1078/1438-4221-00258
Karnholz A et al. Functional and topological characterization of novel components of the comB DNA transformation competence system in Helicobacter pylori. J Bacteriol 188:882-93 (2006) doi:10.1128/JB.188.3.882-893.2006
